Complex: Glutamine ABC transporter complex
Organism: Escherichia coli K-12
Complex Portal accession: CPX-4822
Assembly: Heteropentamer

High affinity glutamine transporter, member of the ATP-binding cassette (ABC) superfamily of transporters, prokaryote-type (PK-type) subfamily, a polar amino acid uptake transporter. The GLH periplasmic binding protein has a Kd of 3 x 10-7 M for glutamine and gamma-glutamylhydrazide and gamma-glutamylhydroxamate competitively inhibit both the binding reaction and the uptake of glutamine by intact cells.

Properties: ABC transporters are composed of two transmembrane domains (TMDs) which are the integral membrane proteins and two nucleotide binding domain (NBDs) proteins associated with the TMDs on one side of the membrane. The TMDs form the transport channel and consist of several membrane-spanning alpha-helices. The NBDs bind and hydrolyse ATP. ATP binding induces conformational changes in the NBDs, forcing them into closer contact and forming the characteristic nucleotide sandwich dimer. This then causes a conformational change in the TMDs which results in the opening of the transport channel. The PK-type ABC transporters are importers that require additional periplasmic binding proteins to recruit substrates from the extracellular space and deliver them to the core transporter. Typically each component in PK-type ABC transporters is a separate protein, arising from an individual gene in an operon coding for the complete transporter.

Gene Ontology: membrane (GO:0016020); glutamine binding (GO:0070406); ATP binding (GO:0005524); ATPase-coupled L-glutamine transmembrane transporter activity (GO:0015599); L-glutamine import across plasma membrane (GO:1903803); ATP-binding cassette (ABC) transporter complex, substrate-binding subunit-containing (GO:0055052)

Components:
- glnH (Glutamine-binding periplasmic protein, UniProt P0AEQ3), 1 copy
- glnP (Glutamine transport system permease protein GlnP, UniProt P0AEQ6), 2 copies
- glnQ (Glutamine transport ATP-binding protein GlnQ, UniProt P10346), 2 copies

Ligands: Glutamine (CHEBI:28300)
EC: 3.6.3
Evidence: biological system reconstruction evidence based on inference from background scientific knowledge used in manual assertion (ECO:0005547)
References: PMID 4927558, PMID 18634750, PMID 3027504